MNXR166106: thioredoxin:protein disulfide reductase

Reaction: [protein]-disulfide (MNXM1090169) + [thioredoxin]-dithiol (MNXM1090213) = [protein]-dithiol (MNXM1090170) + [thioredoxin]-disulfide (MNXM1090214)
Not balanced or not checked.
EC numbers: 1.8.4.16 (thioredoxin:protein disulfide reductase)

The same reaction in each source database:
- Rhea 20732: [protein]-dithiol + [thioredoxin]-disulfide = [protein]-disulfide + [thioredoxin]-dithiol
